Reaction: benzoate + H2O2 = benzaldehyde + O2
Not balanced or not checked.
Compounds:
- benzoate (MNXM217; chebi:16150), C7H5O2, charge -1, SMILES O=C([O-])C1=CC=CC=C1
- H2O2 (MNXM732620; chebi:16240), H2O2, charge 0, SMILES [H]OO[H]
- benzaldehyde (MNXM371; chebi:17169), C7H6O, charge 0, SMILES O=CC1=CC=CC=C1
- O2 (MNXM735438; chebi:15379), O2, charge 0, SMILES O=O

The same reaction in each source database:
- ModelSEED: O2 + Benzaldehyde = H2O2 + Benzoate

Names: RXN-8088; reac_1009

Source identifiers: ModelSEED rxn30942
MetaNetX MNXR179519
